Major intrinsic protein (MIP) family
Organism: Homo sapiens
Source: OPM, family

Members (6):
AQP1, AQP10, AQP2, AQP4, AQP5, AQP7